(R)-Hydroxydecanoyl-CoA (cpd16755) in ModelSEED biochemistry

formula C31H50N7O18P3S, charge -4, mass 933.0

BiGG R_3hdcoa

Formed in:
- CoA + (R)-3-Hydroxydecanoyl-[acyl-carrier protein] <=> ACP + (R)-Hydroxydecanoyl-CoA (rxn12752)
- CoA + C10:0-Medium-chain length Polyhydroxyalkanoate. <=> Medium-chain length Polyhydroxyalkanoate growing. + (R)-Hydroxydecanoyl-CoA (rxn12759)
- NADPH + H+ + 3-Oxodecanoyl-CoA <=> NADP + (R)-Hydroxydecanoyl-CoA (rxn12767, EC 1.1.1.36)